Caption: Overview of MSPs. (Black) Universal MSP (also referred to as MTA cycle or Yang cycle) in bacteria like Klebsiella pneumoniae and eukaryotes, including plants, animals, and fungi. (Blue) Bacterial MSP variations: in Bacillus subtilis MTA phosphorylase (mtnP) is replaced by a separate MTA nucleosidase (mtnN) and MTR kinase (mtnK); the bifunctional enolase-phosphatase (mtnC) is replaced by a separate DK-MTP-1P enolase (mtnW) from the RLP Ykr clade and a HK-MTPene-1P phosphatase (mtnX) (). (Purple) Fusion enzyme from Tetrahymena catalyzing dehydratase, enolase, and dioxygenase steps (). (Green) MTA-isoprenoid shunt from R. rubrum, which functions both aerobically and anaerobically (, , ). (Brown) Anaerobic ethylene-forming MSP in R. rubrum and R. palustris (this study). Gene names are given in italics by each catalyzed reaction. Letters correspond to enzyme name, and numbers correspond to compound name.
Paper: Microbial pathway for anaerobic 5′-methylthioadenosine metabolism coupled to ethylene formation. Justin A. North, et al. Proc Natl Acad Sci U S A. 2017 Nov 28;114(48):E10455-E10464. PMC5715764, F1
Pathway figure: Overview of MSPs
